EC 3.4.22.B25: calpain 5 (BRENDA)
Reaction: broad endopeptidase specificity
Class: Hydrolases > Acting on peptide bonds (peptidases) > Cysteine endopeptidases
Synonyms: calpain htra-3, calpain-5, CAPN5, htra-3, nCL-3

Protein:
- Homo sapiens, Sus scrofa [Saez Maria  2007, Iwamoto 2018]
- Capn5 (O08688); Mus musculus [Boeckmann 2003, Strausberg R.L.; Feingold E.A.; Grouse L.H.; Derge J.G.; et al. 2002, Dear T.N.; Matena K.; Vingron M.; Boehm T. 1997, Matena 1998]
- Capn5 (O08688) (gene Capn5); Mus musculus, Mus musculus C57/BL6J [Singh 2014]
- CAPN5 (O15484); Homo sapiens [Strausberg R.L.; Feingold E.A.; Grouse L.H.; Derge J.G.; et al. 2002, Matena 1998, Mugita 1997, Waghray 2004, Gonzalez 2006, Singh 2014]
- Capn5 (Q8R4C0); Rattus norvegicus, Rattus norvegicus Sprague-Dawley [Boeckmann 2003, Waghray 2004]
- Capn5 (Q8R4C0) (gene Capn5); Rattus norvegicus, Rattus norvegicus Sprague-Dawley [Singh 2014]

Natural substrates and products:
- CAPN5 seems to influence traits related to increased risk for cardiovascular diseases. CAPN5 may be a candidate gene for metabolic syndrome; Homo sapiens [Saez Maria  2007]

Substrates and products:
- peptide + H2O -> hydrolyzed peptide; Rattus norvegicus, Mus musculus, Rattus norvegicus Sprague-Dawley, Homo sapiens [Boeckmann 2003, Strausberg R.L.; Feingold E.A.; Grouse L.H.; Derge J.G.; et al. 2002, Dear T.N.; Matena K.; Vingron M.; Boehm T. 1997, Matena 1998, Mugita 1997]

Metals and ions:
- Ca2+ (calpain-5 is processed or autolyzed in the presence of Ca2+); Homo sapiens [Waghray 2004]
- Ca2+ (dependent on); Rattus norvegicus, Mus musculus, Homo sapiens [Singh 2014]

Inhibitors (-):
- MDL-28170 (blocks calpain-5 processing); Homo sapiens [Waghray 2004]
- N-ethylmaleimide (blocks calpain-5 processing); Homo sapiens [Waghray 2004]

Function:
- the enzyme is associated with nuclear promyelocytic leukemia protein bodies; Rattus norvegicus, Mus musculus, Homo sapiens [Singh 2014]
- evolution (calpain 5 is a non-classical member of the calpain family. It lacks the EF hand motif characteristic of classical calpains but retains catalytic and Ca2 binding domains, and it contains a unique C-terminal domain); Rattus norvegicus, Mus musculus, Homo sapiens [Singh 2014]

Localisation:
- unlike findings in classical calpains, which are characterized as being mainly cytosolic, CAPN5 is predominantly a noncytosolic calpain, present in the nucleus in the nucleic acidbinding protein fraction. The enzyme CAPN5 is associated with one or more nuclear bodies. Non-nuclear, particularly perinuclear. CAPN5 is found in punctate domains associated with promyelocytic leukemia protein within the nucleus; Homo sapiens [Singh 2014]
- unlike findings in classical calpains, which are characterized as being mainly cytosolic, CAPN5 is predominantly a noncytosolic calpain, present in the nucleus in the nucleic acidbinding protein fraction. The enzyme is associated with nuclear promyelocytic leukemia protein bodies; Rattus norvegicus, Mus musculus [Singh 2014]
- mitochondrion (calpain-5 is localized in the mitochondria of photoreceptor cells and is present in each mitochondrial subfraction. The molecular weight of mitochondrial calpain-5 is slightly smaller than the cytosolic one); Sus scrofa [Iwamoto 2018]
- nucleus (the enzyme carries dual nuclear localization signals); Rattus norvegicus, Mus musculus [Singh 2014]
- nucleus (the enzyme carries the nuclear localization signal RRRK (aa 2124)); Homo sapiens [Singh 2014]
- perinuclear space; Rattus norvegicus, Mus musculus, Homo sapiens [Singh 2014]

Source tissue:
- immunohistochemic analysis, ubiquitous expression in central nerous system cells, overview; Mus musculus [Singh 2014]
- astrocyte; Mus musculus [Singh 2014]
- brain; Homo sapiens, Rattus norvegicus, Mus musculus [Mugita 1997, Singh 2014]
- brain (strong expression); Rattus norvegicus, Homo sapiens [Waghray 2004]
- central nervous system; Mus musculus, Homo sapiens [Singh 2014]
- central nervous system (high expression level); Rattus norvegicus [Singh 2014]
- cerebellum (strong expression); Homo sapiens [Waghray 2004]
- colon; Mus musculus, Homo sapiens [Dear T.N.; Matena K.; Vingron M.; Boehm T. 1997, Mugita 1997]
- colon (strong expression); Homo sapiens [Waghray 2004]
- dentate granule cell; Mus musculus [Singh 2014]
- frontal lobe (strong expression); Homo sapiens [Waghray 2004]
- heart (weak expression); Rattus norvegicus [Waghray 2004]
- hilar neuron; Mus musculus [Singh 2014]
- hippocampus; Mus musculus [Singh 2014]
- hypothalamus (strong expression); Homo sapiens [Waghray 2004]
- kidney; Mus musculus [Dear T.N.; Matena K.; Vingron M.; Boehm T. 1997]
- kidney (strong expression); Rattus norvegicus [Waghray 2004]
- liver; Mus musculus [Dear T.N.; Matena K.; Vingron M.; Boehm T. 1997]
- lung (strong expression); Rattus norvegicus [Waghray 2004]
- medulla oblongata (strong expression); Homo sapiens [Waghray 2004]
- neuroblastoma cell; Homo sapiens [Singh 2014]
- oligodendrocyte; Mus musculus [Singh 2014]
- pancreas; Homo sapiens [Strausberg R.L.; Feingold E.A.; Grouse L.H.; Derge J.G.; et al. 2002]
- pyramidal neuron; Mus musculus [Singh 2014]
- retina (calpain-5 is found in the inner segment of photoreceptor cells); Sus scrofa [Iwamoto 2018]
- SH-SY5Y cell; Homo sapiens [Waghray 2004, Singh 2014]
- small intestine; Homo sapiens [Mugita 1997]
- testis; Mus musculus, Homo sapiens [Dear T.N.; Matena K.; Vingron M.; Boehm T. 1997, Mugita 1997]
- testis (strong expression); Homo sapiens [Waghray 2004]
- thalamus (strong expression); Homo sapiens [Waghray 2004]
- trachea; Mus musculus [Dear T.N.; Matena K.; Vingron M.; Boehm T. 1997]

Subunits:
- x * 60000 and x * 70000, mitochondrial protein, x * 75000, cytosolic protein; Sus scrofa [Iwamoto 2018]
- monomer (1 * 76000, SDS-PAGE); Homo sapiens [Waghray 2004]

Molecular weight:
- 73000 Da; Homo sapiens [Mugita 1997]
- 76000 Da (1 * 76000, SDS-PAGE); Homo sapiens [Waghray 2004]
- 76000 Da (calculated from amino acid sequence); Rattus norvegicus [Waghray 2004]

pI:
- 7.6 (calculated from amino acid sequence); Rattus norvegicus [Waghray 2004]

Cloning:
- expression in COS-7 cells; Homo sapiens [Mugita 1997]
- gene Capn5, DNA and amino acid sequence determination and analysis; Mus musculus [Singh 2014]
- gene Capn5, DNA and amino acid sequence determination and analysis, quantitative real-time PCR expression analysis; Rattus norvegicus, Homo sapiens [Singh 2014]

Application:
- medicine (CAPN5 plays a role in polycystic ovary syndrome susceptibility in humans. The haplotypes H (GGCA) and I (GGTG) are overrepresented in patients when compared with controls. The presence of familial antecedents of obesity and essential hypertension in polycystic ovary syndrome women is associated with a non-random distribution of CAPN5 haplotypes. Association between CAPN5 gene and polycystic ovary syndrome patients with amenorrhoea and aggregation of diabetes mellitus); Homo sapiens [Gonzalez 2006]

Names used:
- calpain-5; Rattus norvegicus, Homo sapiens [Waghray 2004, Gonzalez 2006, Saez Maria  2007]
- CAPN5; Homo sapiens, Rattus norvegicus, Mus musculus [Gonzalez 2006, Singh 2014]

References:
[Boeckmann 2003] Boeckmann, B.; Bairoch, A.; Apweiler, R.; Blatter, M.C.; Estreicher, A.; Gasteiger, E.; Martin M.J.; Michoud, K.; O'Donovan, C.; Phan, I.; Pilbout, S.; Schneider, M. The SWISS-PROT protein knowledgebase and its supplement TrEMBL (2003), Nucleic Acids Res., 31, 365-370.
[Strausberg R.L.; Feingold E.A.; Grouse L.H.; Derge J.G.; et al. 2002] Strausberg R.L.; Feingold E.A.; Grouse L.H.; Derge J.G.; et al. Generation and initial analysis of more than 15,000 full-length human and mouse cDNA sequences (2002), Proc. Natl. Acad. Sci. USA, 99, 16899-16903.
[Dear T.N.; Matena K.; Vingron M.; Boehm T. 1997] Dear T.N.; Matena K.; Vingron M.; Boehm T. A new subfamily of vertebrate calpains lacking a calmodulin-like domain: implications for calpain regulation and evolution (1997), Genomics, 45, 175-184.
[Matena 1998] Matena, K.; Boehm, T.; Dear, N. Genomic organization of mouse Capn5 and Capn6 genes confirms that they are a distinct calpain subfamily (1998), Genomics, 48, 117-120.
[Mugita 1997] Mugita, N.; Kimura, Y.; Ogawa, M.; Saya, H.; Nakao, M. Identification of a novel, tissue-specific calpain htra-3; a human homologue of the Caenorhabditis elegans sex determination gene (1997), Biochem. Biophys. Res. Commun., 239, 845-850.
[Waghray 2004] Waghray, A.; Wang, D.S.; McKinsey, D.; Hayes, R.L.; Wang, K.K. Molecular cloning and characterization of rat and human calpain-5 (2004), Biochem. Biophys. Res. Commun., 324, 46-51.
[Gonzalez 2006] Gonzalez, A.; Saez, M.E.; Aragon, M.J.; Galan, J.J.; Vettori, P.; Molina, L.; Rubio, C.; Real, L.M.; Ruiz, A.; Ramirez-Lorca, R. Specific haplotypes of the CALPAIN-5 gene are associated with polycystic ovary syndrome (2006), Hum. Reprod., 21, 943-951.
[Saez Maria  2007] Saez Maria , S.M.; Martinez-Larrad Maria , M.M.; Ramirez-Lorca Repos, R.R.; Gonzalez-Sanchez Jose , G.J.; Zabena Carin, Z.C.; Martinez-Calatrava Maria , M.M.; Gonzalez Alejandr, G.A.; Moron Francisco , M.F.; Ruiz Agusti, R.A.; Serrano-Rios Manue, S.M. Calpain-5 gene variants are associated with diastolic blood pressure and cholesterol levels (2007), BMC Med. Genet., 8, 1-1.
[Singh 2014] Singh, R.; Brewer, M.K.; Mashburn, C.B.; Lou, D.; Bondada, V.; Graham, B.; Geddes, J.W. Calpain 5 is highly expressed in the central nervous system (CNS), carries dual nuclear localization signals, and is associated with nuclear promyelocytic leukemia protein bodies (2014), J. Biol. Chem., 289, 19383-19394.
[Iwamoto 2018] Iwamoto, T.; Ishiyama, E.; Ishida, K.; Yamashita, T.; Tomita, H.; Ozaki, T. Presence of calpain-5 in mitochondria (2018), Biochem. Biophys. Res. Commun., 504, 454-459 .